(R)-pantothenate biosynthesis in Methylocella silvestris (strain DSM 15510 / CIP 108128 / LMG 27833 / NCIMB 13906 / BL2)

Class: Cofactor biosynthesis

Sub-pathway: beta-alanine from L-aspartate
Step 1 of 1: Aspartate 1-decarboxylase, gene panD (Msil_1022), UniProt B8ELJ7, EC 4.1.1.11
  L-aspartate + H(+) = beta-alanine + CO2 [RHEA:19497]
  Cofactors: pyruvate
  Location: Cytoplasm
  Evidence for the pathway: by sequence model
